# Lymphoma
Organism: Homo sapiens
Source: DisGeNet, disease

Members (34):
ATM, BCL11B, BCL2, BLM, CD274, CDK4, CDK6, CDKN2A, CDKN2B, CSF3R, EPHX1, EZH2, IKZF1, JAK3, KRAS, MAD1L1, MLH1, MTHFR, MTR, MYD88, NOTCH1, NOTCH2, NRAS, OGG1, PON1, PRF1, PTEN, PTGER4, RAC2, RHOA, SOCS1, TNFAIP3, TWF1, WAS